EC 1.4.3.3: D-amino-acid oxidase (BRENDA) (part 7 of 19)
Reaction: a D-amino acid + H2O + O2 = a 2-oxo carboxylate + NH3 + H2O2

Inhibitors (-):
- benzoate and CPZ similarly modify the short-term cellular D-serine concentration but affect the cellular concentration of hDAAO differently; Homo sapiens [Caldinelli 2010]
- bovine serum albumin does not affect DAAO activity; Sus scrofa [Sacchi 2008]
- negligible DAAO inhibition with muscimol, (S)-AMPA, 6-chloro-3-methoxybenzo[d]isoxazole, and 4,5,6,7-tetrahydrobenzo[d]isoxazol-3-ol; Rattus norvegicus [Ferraris 2008]
- not inhibited by diethyl pyrocarbonate, malonate, and meso-tartrate; Rubrobacter xylanophilus [Takahashi 2014]
- not inhibited by sodium azide (0.8 M, 30 min); Komagataella pastoris [Tan 2011]
- not inhibitory: N-acetyl-cysteine at 10 mM. No change in protein fluorescence is observed with glycine (up to 50mM), ATP (up to 20mM), NMDA (up to 50mM), or D-glutamate (up to 50mM); Homo sapiens [Murtas 2017]
- oxidative modification of Trigonopsis variabilis D-amino acid oxidase in vivo is traceable as the conversion of Cys108 into a stable cysteine sulfinic acid, causes substantial loss of activity and thermostability of the enzyme; Trigonopsis variabilis [Mueller 2010]
- resistant to the oxidants O2 and H2O2; Trigonopsis variabilis [Dib 2007]
- (+)-5-methyl-10,11-dihydro-5H-dibenzo[a,d]cyclohepten-5,10-imine (MK-801, a drastic decline in the expression of DAO mRNA is observed in most brain areas 1 h after the MK-801 administration (1.6 mg/kg)); Rattus norvegicus [Hashimoto 2007]
- (5R)-4-hydroxy-3,5-dimethyl-5-[(1E)-2-methyl-1,3-butadienyl]-2(5H)-thiophenone (i.e. thiolactomycin, competitive inhibition, competes with both the substrate and the coenzyme FAD); Sus scrofa [Katane 2010a]
- 1,3-Butadien 1-carboxylic acid (D-phenylglycine oxidation); Rhodotorula toruloides [Pollegioni 1992]
- 1,4-dihydropyrido[2,3-b]pyrazine-2,3-dione; Homo sapiens, Rattus norvegicus, Sus scrofa [Xie 2016]
- 1,4-dihydropyrrolo[3,2-c]pyrazole-5-carboxylic acid; Homo sapiens [Sparey 2008]
- 1H-indole-2-carboxylic acid; Homo sapiens [Sparey 2008]
- 1H-pyrrole-2-carboxylic acid; Homo sapiens [Sparey 2008]
- 2,3-dimethyl-4H-furo[3,2-b]pyrrole-5-carboxylic acid; Homo sapiens [Sparey 2008]
- 2,3-dioxo-1,2,3,4-tetrahydropyrido[2,3-b]pyrazine-7-carboxylic acid; Homo sapiens, Rattus norvegicus, Sus scrofa [Xie 2016]
- 2-(2,4-dichlorophenyl)-4H-furo[3,2-b]pyrrole-5-carboxylic acid; Homo sapiens [Sparey 2008]
- 2-(3,3-dimethylbutyl)-6-hydroxy-1,2,4-triazine-3,5(2H,4H)-dione; Homo sapiens [Hin 2015]
- 2-(3-chlorophenyl)-4H-furo[3,2-b]pyrrole-5-carboxylic acid; Homo sapiens [Sparey 2008]
- 2-(4-chlorophenyl)-4H-furo[3,2-b]pyrrole-5-carboxylic acid; Homo sapiens [Sparey 2008]
- 2-(hydroxymethyl)-5-((4-methoxybenzyl)oxy)-4H-pyran-4-one; Homo sapiens [Raje 2013]
- 2-[(3,4-dichlorophenoxy)methyl]-5-hydroxy-4H-pyran-4-one; Homo sapiens [Raje 2013]
- 2-[(4-chlorophenoxy)methyl]-5-hydroxy-4H-pyran-4-one; Homo sapiens [Raje 2013]
- 2-[(4-fluorophenoxy)methyl]-5-hydroxy-4H-pyran-4-one; Homo sapiens [Raje 2013]
- 2-[(benzyloxy)methyl]-5-hydroxy-4H-pyran-4-one; Homo sapiens [Raje 2013]
- 2-[2-(1H-benzimidazol-1-yl)ethyl]-6-hydroxy-1,2,4-triazine-3,5(2H,4H)-dione; Homo sapiens [Hin 2015]
- 2-[[(1Z)-1-chloroprop-1-en-1-yl]sulfanyl]prop-2-enoic acid; Homo sapiens [Kato 2018]
- 2-[[(3,4-dichlorophenyl)sulfanyl]methyl]-5-hydroxy-4H-pyran-4-one; Homo sapiens [Raje 2013, Hin 2016]
- 2-[[(4-chlorophenyl)sulfanyl]methyl]-5-hydroxy-4H-pyran-4-one; Homo sapiens [Raje 2013]
- 2-[[(4-fluorophenyl)sulfanyl]methyl]-5-hydroxy-4H-pyran-4-one; Homo sapiens [Raje 2013]
- 2-aminobenzoic acid (about 35% inhibition at 0.2 mM); Sus scrofa [Jiang 2017]
- 2-benzyl-6-hydroxy-1,2,4-triazine-3,5(2H,4H)-dione; Homo sapiens [Hin 2015]
- 2-chloro-4H-furo[3,2-b]pyrrole-5-carboxylic acid; Homo sapiens [Sparey 2008]
- 2-chloro-4H-thieno[3,2-b]pyrrole-5-carboxylic acid; Homo sapiens [Sparey 2008]
- 2-Hydroxy acids; Sus scrofa [Dixon 1965b]
- 2-hydroxybenzoic acid (D-phenylglycine oxidation); Rhodotorula toruloides [Pollegioni 1992]
- 2-hydroxybutyric acid (D-phenylglycine oxidation); Rhodotorula toruloides [Pollegioni 1992]
- 2-ketobutyric acid (D-phenylglycine oxidation); Rhodotorula toruloides [Pollegioni 1992]
- 2-nitrobenzoic acid (about 23% inhibition at 0.2 mM); Sus scrofa [Jiang 2017]
- 2-oxo acids; Sus scrofa [Dixon 1965b]
- 2-oxobutyrate (D-alanine oxidation); Sus scrofa [Dixon 1965b]
- 2-phenyl-4H-furo[3,2-b]pyrrole-5-carboxylic acid; Homo sapiens [Sparey 2008]
- 2-{[(3,4-dichlorophenyl)sulfanyl]methyl}-5-hydroxy-4H-pyran-4-one; Homo sapiens [Hin 2015]
- 3,3-dibromo-4-chloro-5-fluoro-2,3-dihydro-1H-pyrrolo[2,3-b]pyridine; Homo sapiens, Rattus norvegicus [Duplantier 2009]
- 3-(2-phenylethyl)-4H-furo[3,2-b]pyrrole-5-carboxylic acid; Homo sapiens [Hopkins 2013]
- 3-(3-chlorophenyl)-4H-furo[3,2-b]pyrrole-5-carboxylic acid; Homo sapiens [Sparey 2008]
- 3-(4-chlorophenyl)-4H-furo[3,2-b]pyrrole-5-carboxylic acid; Homo sapiens [Sparey 2008]
- 3-(7-hydroxy-2-oxo-4-phenyl-2H-1-benzopyran-6-yl)propanoic acid; Homo sapiens [Hin 2016, Hin 2015]
- 3-(benzylsulfanyl)-5-hydroxy-1,2,4-triazin-6(1H)-one; Homo sapiens [Hin 2016]
- 3-(hydroxymethyl)-4H-furo[3,2-b]pyrrole-5-carboxylic acid; Homo sapiens [Sparey 2008]
- 3-[(cyclohexylmethyl)sulfanyl]-5-hydroxy-1,2,4-triazin-6(1H)-one; Homo sapiens [Hin 2016]
- 3-[[(1,2-benzoxazol-3-yl)methyl]sulfanyl]-5-hydroxy-1,2,4-triazin-6(1H)-one; Homo sapiens [Hin 2016]
- 3-[[(2H-1,3-benzodioxol-5-yl)methyl]sulfanyl]-5-hydroxy-1,2,4-triazin-6(1H)-one; Homo sapiens [Hin 2016]
- 3-[[(3,4-dichlorophenyl)methyl]sulfanyl]-5-hydroxy-1,2,4-triazin-6(1H)-one; Homo sapiens [Hin 2016]
- 3-[[(4-chlorophenyl)methyl]sulfanyl]-5-hydroxy-1,2,4-triazin-6(1H)-one; Homo sapiens [Hin 2016]
- 3-[[(4-tert-butylphenyl)methyl]sulfanyl]-5-hydroxy-1,2,4-triazin-6(1H)-one; Homo sapiens [Hin 2016]
- 3-[[(6-fluoronaphthalen-2-yl)methyl]sulfanyl]-5-hydroxy-1,2,4-triazin-6(1H)-one; Homo sapiens [Hin 2016]
- 3-[[([1,1'-biphenyl]-3-yl)methyl]sulfanyl]-5-hydroxy-1,2,4-triazin-6(1H)-one; Homo sapiens [Hin 2016]
- 3-[[([1,1'-biphenyl]-4-yl)methyl]sulfanyl]-5-hydroxy-1,2,4-triazin-6(1H)-one; Homo sapiens [Hin 2016]
- 3-benzyl-5-hydroxy-1,2,4-triazin-6(1H)-one; Homo sapiens [Hin 2016]
- 3-Bromobenzoic acid (D-phenylglycine oxidation); Rhodotorula toruloides [Pollegioni 1992]
- 3-chloro-4H-furo[3,2-b]pyrrole-5-carboxylic acid; Homo sapiens [Sparey 2008]
- 3-chlorobenzoic acid (D-phenylglycine oxidation); Rhodotorula toruloides [Pollegioni 1992]
- 3-cyano-4H-thieno[3,2-b]pyrrole-5-carboxylic acid; Homo sapiens [Sparey 2008]
- 3-hydroxy-1,5-naphthyridin-2(1H)-one hydrobromide; Homo sapiens, Rattus norvegicus [Duplantier 2009]
- 3-hydroxy-1,6-naphthyridin-2(1H)-one hydrobromide; Homo sapiens, Rattus norvegicus [Duplantier 2009]
- 3-hydroxy-1,7-naphthyridin-2(1H)-one hydrobromide; Homo sapiens, Rattus norvegicus [Duplantier 2009]
- 3-hydroxy-1,8-naphthyridin-2(1H)-one; Rattus norvegicus [Duplantier 2009]
- 3-hydroxy-1,8-naphthyridin-2(1H)-one hydrobromide; Homo sapiens, Rattus norvegicus [Duplantier 2009]
- 3-hydroxy-2H-1-benzopyran-2-one; Homo sapiens [Hopkins 2013, Hin 2015]
- 3-hydroxy-4-methylquinolin-2(1H)-one; Homo sapiens, Rattus norvegicus [Duplantier 2009]
- 3-hydroxy-5-(2-phenylethyl)pyridin-2(1H)-one; Homo sapiens [Hondo 2013]
- 3-hydroxy-5-methylpyridin-2(1H)-one; Homo sapiens [Hondo 2013]
- 3-hydroxy-5-methylquinolin-2(1H)-one; Homo sapiens, Rattus norvegicus [Duplantier 2009]
- 3-hydroxy-6-methylquinolin-2(1H)-one; Homo sapiens, Rattus norvegicus [Duplantier 2009]
- 3-hydroxy-7-methylquinolin-2(1H)-one; Homo sapiens, Rattus norvegicus [Duplantier 2009]
- 3-hydroxy-8-methylquinolin-2(1H)-one; Homo sapiens, Rattus norvegicus [Duplantier 2009]
- 3-Hydroxybenzoic acid (D-phenylglycine oxidation); Rhodotorula toruloides [Pollegioni 1992]
- 3-Hydroxybenzoic acid (about 19% inhibition at 0.2 mM); Sus scrofa [Jiang 2017]
- 3-hydroxychromen-2-one; Homo sapiens [Raje 2013]
- 3-hydroxypyridin-2(1H)-one; Homo sapiens [Hondo 2013]
- 3-hydroxyquinolin-2(1H)-one; Homo sapiens, Rattus norvegicus [Duplantier 2009, Raje 2013, Hondo 2013, Hin 2015]
- 3-hydroxyquinolin-2-(1H)-one; Homo sapiens [Pollegioni 2011]
- 3-hydroxyquinolin-2-one; Homo sapiens, Rattus norvegicus, Sus scrofa [Xie 2016]
- 3-hydroxyquinoline-2-(1H)-one (very potent inhibitor); Homo sapiens [Sacchi 2012]
- 3-methyl-1H-pyrazole-5-carboxylic acid; Homo sapiens [Hin 2015]
- 3-methylbenzoic acid (D-phenylglycine oxidation); Rhodotorula toruloides [Pollegioni 1992]
- 3-methylpyrazole-5-carboxylic acid; Mus musculus [Notarangelo 2015]
- 3-Nitrobenzoic acid (D-phenylglycine oxidation); Rhodotorula toruloides [Pollegioni 1992]
- 3-pyridin-3-yl-4H-furo[3,2-b]pyrrole-5-carboxylic acid; Homo sapiens [Sparey 2008]
- 4,5-dichlorofuran-2-carboxylic acid; Homo sapiens [Sparey 2008]
- 4,5-dichlorothiophene-2-carboxylic acid; Homo sapiens [Kato 2018]
- 4,5-dimethylthiophene-2-carboxylic acid; Homo sapiens [Kato 2018]
- 4,6-difluoro-1-hydroxy-1,3-dihydro-2H-benzimidazol-2-one; Homo sapiens [Hin 2015]
- 4,6-difluoro-1-hydroxy-1H-benzo[d]imidazol-2(3H)-one; Homo sapiens [Raje 2013, Hondo 2013]
- 4-(difluoromethyl)thiophene-2-carboxylic acid; Homo sapiens [Kato 2018]
- 4-(trifluoromethyl)-1,2-benzisoxazol-3-ol; Rattus norvegicus [Ferraris 2008]
- 4-[2-(4-chlorophenyl)ethyl]-1H-pyrrole-2-carboxylic acid; Homo sapiens [Hin 2016, Hopkins 2013, Hin 2015]
- 4-[2-(4-chlorophenyl)ethyl]-1H-pyrrole-3-carboxylic acid; Homo sapiens [Sparey 2008]
- 4-Aminobenzoic acid (about 30% inhibition at 0.2 mM); Sus scrofa [Jiang 2017]
- 4-chloro-5-fluoro-1H-pyrrolo[2,3-b]pyridine-2,3-dione; Homo sapiens, Rattus norvegicus [Duplantier 2009]
- 4-fluoro-1,2-benzisoxazol-3-ol; Rattus norvegicus [Ferraris 2008]
- 4-hydroxy-6-(1-phenylethyl)pyridazin-3(2H)-one; Homo sapiens [Hondo 2013]
- 4-hydroxy-6-(2-phenylethyl)pyridazin-3(2H)-one; Homo sapiens [Hondo 2013, Hin 2016]
- 4-hydroxy-6-(3-phenylpropyl)pyridazin-3(2H)-one; Homo sapiens [Hondo 2013]
- 4-hydroxy-6-(phenoxymethyl)pyridazin-3(2H)-one; Homo sapiens [Hondo 2013]
- 4-hydroxy-6-[2-(3-methoxyphenyl)ethyl]pyridazin-3(2H)-one; Homo sapiens [Hondo 2013]
- 4-hydroxy-6-[2-(4-methoxyphenyl)ethyl]pyridazin-3(2H)-one; Homo sapiens [Hondo 2013]
- 4-hydroxy-6-[2-[2-(trifluoromethyl)phenyl]ethyl]pyridazin-3(2H)-one; Homo sapiens [Hondo 2013]
- 4-hydroxy-6-[2-[3-(trifluoromethyl)phenyl]ethyl]pyridazin-3(2H)-one; Homo sapiens [Hondo 2013]
- 4-hydroxy-6-[2-[4-(trifluoromethyl)phenyl]ethyl]pyridazin-3(2H)-one; Homo sapiens [Hondo 2013]
- 4-hydroxybenzoic acid (D-phenylglycine oxidation); Rhodotorula toruloides [Pollegioni 1992]
- 4-hydroxybenzoic acid (about 15% inhibition at 0.2 mM); Sus scrofa [Jiang 2017]
- 4-methylthiophene-2-carboxylic acid; Homo sapiens [Kato 2018]
- 4-nitrobenzoic acid (about 18% inhibition at 0.2 mM); Sus scrofa [Jiang 2017]
- 4H-furo[3,2-b]pyrrole-5-carboxylic acid; Homo sapiens [Sparey 2008, Sacchi 2012, Hondo 2013]
- 4H-pyrrolo[2,3-d][1,3]oxazole-5-carboxylic acid; Homo sapiens [Sparey 2008]
- 4H-pyrrolo[2,3-d][1,3]thiazole-5-carboxylic acid; Homo sapiens [Sparey 2008]
- 4H-pyrrolo[3,2-d][1,3]thiazole-5-carboxylic acid; Homo sapiens [Sparey 2008]
- 4H-thieno [3,2-b]pyrrole-5-carboxylic acid (i.e. compound 8, a moderately potent inhibitor of human DAAO in vitro); Homo sapiens [Smith 2009]
- 4H-thieno [3,2-b]pyrrole-5-carboxylic acid (i.e. compound 8, a moderately potent inhibitor of rat DAAO in vitro, inhibits DAAO activity in kideny by 96% and in brain by 80% resulting in a significant elevation in both plasma and cerebrospinal fluid D-serine concentration. Compound 8 fails to significantly influence amphetamine-induced psychomotor activity, nucleus accumbens dopamine release, or a dizocilpine maleate-induced deficit in novel object recognition in rats); Rattus norvegicus [Smith 2009]
- 4H-thieno[3,2-b] pyrrole-5-carboxylic acid (i.e. compound 8, very specific inhibitor of DAAO); Homo sapiens [Williams 2009]
- 4H-thieno[3,2-b] pyrrole-5-carboxylic acid (i.e. compound 8, very specific inhibitor of DAAO. Compound 8 at 200 mg/kg body weight inhibits rat kidney and cerebellar DAAO by approximately 96% and 80%, respectively. Effects after in vivo application, overview); Rattus norvegicus [Williams 2009]
- 4H-thieno[3,2-b]-pyrrole-5-carboxylic acid; Homo sapiens [Hondo 2013]
- 4H-thieno[3,2-b]pyrrole-5-carboxylic acid; Homo sapiens [Sparey 2008, Sacchi 2012, Hopkins 2013, Hin 2015]
- 5,5'-dithiobis-nitrobenzoate; Trigonopsis variabilis [Kubicek-Pranz 1985]
- 5,6-dichloro-1,2-benzoxazol-3-ol; Homo sapiens [Hopkins 2013]
- 5-(difluoromethyl)thiophene-2-carboxylic acid; Homo sapiens [Kato 2018]
- 5-(trifluoromethyl)thiophene-2-carboxylic acid; Homo sapiens [Kato 2018]
- 5-bromo-1,2-benzisoxazol-3-ol; Rattus norvegicus [Ferraris 2008]
- 5-bromothiophene-2-carboxylic acid; Homo sapiens [Kato 2018]
- 5-chloro-3-hydroxypyridin-2(1H)-one; Homo sapiens [Hondo 2013]
- 5-chloro-3-hydroxyquinolin-2(1H)-one; Homo sapiens, Rattus norvegicus [Duplantier 2009]
- 5-chloro-6-fluoro-3-hydroxy-1,8-naphthyridin-2(1H)-one hydrobromide; Homo sapiens, Rattus norvegicus [Duplantier 2009]
- 5-chloro-6-fluoro-3-hydroxyquinolin-2(1H)-one; Homo sapiens, Rattus norvegicus [Duplantier 2009]
- 5-chloro-benzo[d]isoxazol-3-ol; Homo sapiens, Mus musculus [Hashimoto 2009]
- 5-chlorothiophene-2-carboxylic acid; Homo sapiens [Kato 2018]
- 5-ethyl-3-hydroxyquinolin-2(1H)-one; Homo sapiens, Rattus norvegicus [Duplantier 2009]
- 5-fluoro-3-hydroxyquinolin-2(1H)-one; Homo sapiens, Rattus norvegicus [Duplantier 2009]
- 5-fluorothiophene-2-carboxylic acid; Homo sapiens [Kato 2018]
- 5-hydroxy-2-(2-phenylethyl)-4H-pyran-4-one; Homo sapiens [Raje 2013]
- 5-hydroxy-2-(methoxymethyl)-4H-pyran-4-one; Homo sapiens [Raje 2013]
- 5-hydroxy-2-(phenoxymethyl)-4H-pyran-4-one; Homo sapiens [Raje 2013]
- 5-hydroxy-2-[(naphthalen-1-yloxy)methyl]-4H-pyran-4-one; Homo sapiens [Raje 2013]
- 5-hydroxy-2-[(naphthalen-2-yloxy)methyl]-4H-pyran-4-one; Homo sapiens [Raje 2013]
- 5-hydroxy-2-[(phenylsulfanyl)methyl]-4H-pyran-4-one; Homo sapiens [Raje 2013]
- 5-hydroxy-2-[(pyridin-3-yloxy)methyl]-4H-pyran-4-one; Homo sapiens [Raje 2013]
- 5-hydroxy-2-[(pyrimidin-2-ylsulfanyl)methyl]-4H-pyran-4-one; Homo sapiens [Raje 2013]
- 5-hydroxy-3-(2-phenylethyl)-1,2,4-triazin-6(1H)-one; Homo sapiens [Hin 2016]
- 5-hydroxy-3-(3-phenylpropyl)-1,2,4-triazin-6(1H)-one; Homo sapiens [Hin 2016]
- 5-hydroxy-3-[(2-phenylethyl)sulfanyl]-1,2,4-triazin-6(1H)-one; Homo sapiens [Hin 2016]
- 5-hydroxy-3-[[(4-iodophenyl)methyl]sulfanyl]-1,2,4-triazin-6(1H)-one; Homo sapiens [Hin 2016]
- 5-hydroxy-4-methyl-3-[(naphthalen-1-yl)methyl]pyridine-2,6(1H,3H)-dione; Homo sapiens [Hin 2016]
- 5-iodo-1,2-benzisoxazol-3-ol; Rattus norvegicus [Ferraris 2008]
- 5-methyl-1H-pyrazole-3-carboxylic acid; Rattus norvegicus [Smith 2009]
- 5-Methylpyrazole-3-carboxylate; Sus scrofa [Hamilton 1982]
- 5-methylpyrazole-3-carboxylic acid; Homo sapiens [Sacchi 2012, Hondo 2013, Pollegioni 2011]
- 5-methylpyrazole-3-carboxylic acid (AS057278, selective D-amino acid oxidase inhibitor); Homo sapiens [Adage 2008]
- 5-methylpyrazole-3-carboxylic acid (AS057278, selective D-amino acid oxidase inhibitor, 10 mg/kg); Rattus norvegicus [Adage 2008]
- 5-methylpyrazole-3-carboxylic acid (i.e. AS057278); Homo sapiens, Rattus norvegicus [Williams 2009]
- 5-Methylthiophene-2-carboxylate; Sus scrofa [Hamilton 1982]
- 5-methylthiophene-2-carboxylic acid; Homo sapiens [Kato 2018]
- 5-nitro-1,2-benzisoxazol-3-ol; Rattus norvegicus [Ferraris 2008]
- 6-(2-cyclohexylethyl)-4-hydroxypyridazin-3(2H)-one; Homo sapiens [Hondo 2013]
- 6-(3,3-dimethylbutyl)-4-hydroxypyridazin-3(2H)-one; Homo sapiens [Hondo 2013]
- 6-(benzyloxy)-1,4-dihydropyrido[2,3-b]pyrazine-2,3-dione; Homo sapiens, Rattus norvegicus, Sus scrofa [Xie 2016]
- 6-(trifluoromethyl)-1,2-benzisoxazol-3-ol; Rattus norvegicus [Ferraris 2008]
- 6-[(E)-2-(4-chlorophenyl)vinyl]-4-hydroxypyridazin-3(2H)-one; Homo sapiens [Hondo 2013]
- 6-[2-(2-fluorophenyl)ethyl]-4-hydroxypyridazin-3(2H)-one; Homo sapiens [Hondo 2013]
- 6-[2-(3,5-difluorophenyl)ethyl]-4-hydroxypyridazin-3(2H)-one; Homo sapiens [Hondo 2013, Hin 2016]
- 6-[2-(3,5-dimethoxyphenyl)ethyl]-4-hydroxypyridazin-3(2H)-one; Homo sapiens [Hondo 2013]
- 6-[2-(3-fluorophenyl)ethyl]-4-hydroxypyridazin-3(2H)-one; Homo sapiens [Hondo 2013]
- 6-[2-(4-chlorophenyl)ethyl]-4-hydroxypyridazin-3(2H)-one; Homo sapiens [Hondo 2013]
- 6-[2-(4-fluorophenyl)ethyl]-4-hydroxypyridazin-3(2H)-one; Homo sapiens [Hondo 2013]
- 6-[2-[3,5-bis(trifluoromethyl)phenyl]ethyl]-4-hydroxypyridazin-3(2H)-one; Homo sapiens [Hondo 2013]
- 6-chloro-1,2-benzisoxazol-3-ol; Homo sapiens [Sparey 2008]
- 6-chloro-1,2-benzoxazol-3-ol; Homo sapiens [Hin 2015]
- 6-chloro-1,4-dihydropyrido[2,3-b]pyrazine-2,3-dione; Homo sapiens, Rattus norvegicus, Sus scrofa [Xie 2016]
- 6-chloro-3-hydroxyquinolin-2(1H)-one; Homo sapiens, Rattus norvegicus [Duplantier 2009]
- 6-chlorobenzo(d)isoxazol-3-ol; Rattus norvegicus [Frattini 2011]
- 6-chlorobenzo[d]isoxazol-3-ol; Homo sapiens, Rattus norvegicus, Sus scrofa [Sacchi 2012, Raje 2013, Pollegioni 2011, Xie 2016]
- 6-chlorobenzo[d]isoxazol-3-ol (a decrease in protein fluorescence is observed at increasing 6-chlorobenzo[d]isoxazol-3-ol concentrations); Homo sapiens [Murtas 2017]
- 6-chlorobenzo[d]isoxazol-3-ol (competitive); Homo sapiens, Rattus norvegicus [Williams 2009]
- 6-chlorobenzo[d]isoxazol-3-ol (potent, competitive inhibitor); Rattus norvegicus [Ferraris 2008]
- 6-chlorobenzo[d]isoxazole-3-ol; Homo sapiens [Hondo 2013]
- 6-cyclohexyl-4-hydroxypyridazin-3(2H)-one; Homo sapiens [Hondo 2013]
- 6-ethoxy-1,2-benzisoxazol-3-ol; Rattus norvegicus [Ferraris 2008]
- 6-ethoxy-1,4-dihydropyrido[2,3-b]pyrazine-2,3-dione; Homo sapiens, Sus scrofa [Xie 2016]
- 6-ethoxy-1,4-dihydropyrido[2,3-b]pyrazine-2,3-dione .; Rattus norvegicus [Xie 2016]
- 6-fluoro-1,2-benzisoxazol-3-ol; Rattus norvegicus [Ferraris 2008]
- 6-fluoro-3-hydroxyquinolin-2(1H)-one; Homo sapiens, Rattus norvegicus [Duplantier 2009]
- 6-hydroxy-2-(2-(naphthalen-1-yl)ethyl)-1,2,4-triazine-3,5-(2H,4H)-dione; Homo sapiens [Hin 2015]
- 6-hydroxy-2-(2-phenylethyl)-1,2,4-triazine-3,5(2H,4H)-dione; Homo sapiens [Hin 2015]
- 6-hydroxy-2-(3-methylbutyl)-1,2,4-triazine-3,5(2H,4H)-dione; Homo sapiens [Hin 2015]
- 6-hydroxy-2-(3-phenylpropyl)-1,2,4-triazine-3,5(2H,4H)-dione; Homo sapiens [Hin 2015]
- 6-hydroxy-2-[(naphthalen-1-yl)methyl]-1,2,4-triazine-3,5(2H,4H)-dione; Homo sapiens [Hin 2015]
- 6-hydroxy-2-[(naphthalen-2-yl)methyl]-1,2,4-triazine-3,5(2H,4H)-dione; Homo sapiens [Hin 2015]
- 6-hydroxy-2-[2-(1H-pyrazol-1-yl)ethyl]-1,2,4-triazine-3,5(2H,4H)-dione; Homo sapiens [Hin 2015]
- 6-hydroxy-2-[2-(1H-pyrrolo[2,3-b]pyridin-1-yl)ethyl]-1,2,4-triazine-3,5(2H,4H)-dione; Homo sapiens [Hin 2015]
- 6-hydroxy-2-[2-(pyridin-2-yl)ethyl]-1,2,4-triazine-3,5(2H,4H)-dione; Homo sapiens [Hin 2015]
- 6-hydroxy-2-methyl-1,2,4-triazine-3,5(2H,4H)-dione; Homo sapiens [Hin 2015]
- 6-hydroxy-2-phenyl-1,2,4-triazine-3,5(2H,4H)-dione; Homo sapiens [Hin 2015]
- 6-methoxy-1,2-benzisoxazol-3-ol; Rattus norvegicus [Ferraris 2008]
- 6-methoxy-1,4-dihydropyrido[2,3-b]pyrazine-2,3-dione; Homo sapiens, Rattus norvegicus, Sus scrofa [Xie 2016]
- 6-methyl-1,2-benzisoxazol-3-ol; Rattus norvegicus [Ferraris 2008]
- 6-methyl-1,4-dihydropyrido[2,3-b]pyrazine-2,3-dione; Homo sapiens, Rattus norvegicus, Sus scrofa [Xie 2016]
- 6-nitro-1,2-benzisoxazol-3-ol; Rattus norvegicus [Ferraris 2008]
- 6-phenethoxy-1,4-dihydropyrido[2,3-b]pyrazine-2,3-dione; Homo sapiens, Rattus norvegicus, Sus scrofa [Xie 2016]
- 6H-thieno[2,3-b]pyrrole-5-carboxylic acid; Homo sapiens [Sparey 2008]
- 7,8-dibromo-1,4-dihydropyrido[2,3-b]pyrazine-2,3-dione; Homo sapiens, Rattus norvegicus, Sus scrofa [Xie 2016]
- 7,8-dichloro-1,4-dihydropyrido[2,3-b]pyrazine-2,3-dione; Homo sapiens, Rattus norvegicus, Sus scrofa [Xie 2016]
- 7-(5-oxoadipoamido)cephalosporanic acid (product inhibition); Rhodotorula toruloides, Sus scrofa, Trigonopsis variabilis [Pollegioni 2004]
- 7-bromo-1,4-dihydropyrido[2,3-b]pyrazine-2,3-dione; Homo sapiens, Rattus norvegicus, Sus scrofa [Xie 2016]
- 7-bromo-8-chloro-1,4-dihydropyrido[2,3-b]pyrazine-2,3-dione; Homo sapiens, Rattus norvegicus, Sus scrofa [Xie 2016]
- 7-bromo-8-methyl-1,4-dihydropyrido[2,3-b]pyrazine-2,3-dione; Homo sapiens, Rattus norvegicus, Sus scrofa [Xie 2016]
- 7-chloro-1,4-dihydropyrido[2,3-b]pyrazine-2,3-dione; Homo sapiens, Rattus norvegicus, Sus scrofa [Xie 2016]
- 7-chloro-3-hydroxyquinolin-2(1H)-one; Homo sapiens, Rattus norvegicus [Duplantier 2009]
- 7-chloro-8-methyl-1,4-dihydropyrido[2,3-b]pyrazine-2,3-dione; Homo sapiens, Rattus norvegicus, Sus scrofa [Xie 2016]
- 7-ethyl-3-hydroxyquinolin-2(1H)-one; Homo sapiens, Rattus norvegicus [Duplantier 2009]
- 7-fluoro-1,2-benzisoxazol-3-ol; Rattus norvegicus [Ferraris 2008]
- 7-fluoro-1,4-dihydropyrido[2,3-b]pyrazine-2,3-dione; Homo sapiens, Rattus norvegicus, Sus scrofa [Xie 2016]
- 7-fluoro-3-hydroxyquinolin-2(1H)-one; Homo sapiens, Rattus norvegicus [Duplantier 2009]
- 7-fluoro-6-(trifluoromethyl)-1,2-benzisoxazol-3-ol; Rattus norvegicus [Ferraris 2008]
- 7-fluoro-8-methyl-1,4-dihydropyrido[2,3-b]pyrazine-2,3-dione; Homo sapiens, Rattus norvegicus, Sus scrofa [Xie 2016]
- 7-hydroxypyrido[2,3-b]pyrazin-6(5H)-one; Homo sapiens, Rattus norvegicus [Duplantier 2009]
- 7-methyl-1,2-benzisoxazol-3-ol; Rattus norvegicus [Ferraris 2008]
- 7-methyl-1,4-dihydropyrido[2,3-b]pyrazine-2,3-dione; Homo sapiens, Rattus norvegicus, Sus scrofa [Xie 2016]
- 7-trifluoromethyl-1,4-dihydropyrido[2,3-b]pyrazine-2,3-dione; Homo sapiens, Rattus norvegicus, Sus scrofa [Xie 2016]
- 8-(benzyloxy)-1,4-dihydropyrido[2,3-b]pyrazine-2,3-dione; Homo sapiens, Rattus norvegicus, Sus scrofa [Xie 2016]
- 8-bromo-1,4-dihydropyrido[2,3-b]pyrazine-2,3-dione; Homo sapiens, Rattus norvegicus, Sus scrofa [Xie 2016]
- 8-bromo-7-chloro-1,4-dihydropyrido[2,3-b]pyrazine-2,3-dione; Homo sapiens, Rattus norvegicus, Sus scrofa [Xie 2016]
- 8-chloro-1,4-dihydropyrido[2,3-b]pyrazine-2,3-dione (potent inhibitor); Homo sapiens, Rattus norvegicus, Sus scrofa [Xie 2016]
- 8-chloro-3-hydroxyquinolin-2(1H)-one; Homo sapiens, Rattus norvegicus [Duplantier 2009]
- 8-ethoxy-1,4-dihydropyrido[2,3-b]pyrazine-2,3-dione; Homo sapiens, Rattus norvegicus, Sus scrofa [Xie 2016]
- 8-ethyl-1,4-dihydropyrido[2,3-b]pyrazine-2,3-dione; Homo sapiens, Rattus norvegicus, Sus scrofa [Xie 2016]
- 8-ethyl-3-hydroxyquinolin-2(1H)-one; Homo sapiens, Rattus norvegicus [Duplantier 2009]
- 8-fluoro-3-hydroxyquinolin-2(1H)-one; Homo sapiens, Rattus norvegicus [Duplantier 2009]
- 8-isopropoxy-1,4-dihydropyrido[2,3-b]pyrazine-2,3-dione; Homo sapiens, Rattus norvegicus, Sus scrofa [Xie 2016]
- 8-methoxy-1,4-dihydropyrido[2,3-b]pyrazine-2,3-dione; Homo sapiens, Rattus norvegicus, Sus scrofa [Xie 2016]
- 8-methyl-1,4-dihydropyrido[2,3-b]pyrazine-2,3-dione; Homo sapiens, Rattus norvegicus, Sus scrofa [Xie 2016]
- 8-phenoxy-1,4-dihydropyrido[2,3-b]pyrazine-2,3-dione; Homo sapiens, Rattus norvegicus, Sus scrofa [Xie 2016]
- 8-phenylethoxy-1,4-dihydropyrido[2,3-b]pyrazine-2,3-dione; Homo sapiens, Rattus norvegicus, Sus scrofa [Xie 2016]
- 8-phenylpropoxy-1,4-dihydropyrido[2,3-b]pyrazine-2,3-dione; Homo sapiens, Rattus norvegicus, Sus scrofa [Xie 2016]
- 8-trifluoromethyl-1,4-dihydropyrido[2,3-b]pyrazine-2,3-dione; Homo sapiens, Rattus norvegicus, Sus scrofa [Xie 2016]
- acetaldehyde; Sus scrofa [Hamilton 1982]
- Acetylsalicylate; Sus scrofa [Hamilton 1982]
- adenosine 5'-monophosphate; Sus scrofa [Yagi 1971]
- ADP; Sus scrofa [Hamilton 1982]
- ADPribose; Sus scrofa [Hamilton 1982]
- Ag+ (1 mM); [Candida] boidinii [Yurimoto 2001]
- Al3+; uncultured bacterium [Ou 2015]
- AMP; Sus scrofa [Hamilton 1982, Bergmeyer 1974]
- aniline; Sus scrofa [Yagi 1971]
- aniline (slight, D-alanine oxidation); Sus scrofa [Dixon 1965b]
- anthranilate; Trigonopsis variabilis, Homo sapiens, Rattus norvegicus [Pollegioni 1993b, Sacchi 2012, Frattini 2011]
- anthranilate (83.3% residual activity at 10 mM); Rubrobacter xylanophilus [Takahashi 2014]
- Ba2+; uncultured bacterium [Ou 2015]
- Benzamide (about 32% inhibition at 0.2 mM); Sus scrofa [Jiang 2017]
- benzo[d]isoxazol-3-ol; Rattus norvegicus [Ferraris 2008]
- benzoate; Oncorhynchus mykiss, Homo sapiens, Sus scrofa, Mus musculus, Rattus norvegicus [Sarower 2003b, Kawazoe 2006, Pollegioni 2007b, Abou El-Magd 2009, Raje 2013, Frattini 2011, Hondo 2013, Pollegioni 2011, Hopkins 2013]
- benzoate (37% residual activity at 10 mM); Rubrobacter xylanophilus [Takahashi 2014]
- benzoate (75 mM, 76% inhibition); Cyprinus carpio [Sarower 2005]
- benzoate (a classical substrate-competitive inhibitor, effect of benzoate on the FAD-binding process to hDAAO apoprotein); Homo sapiens [Caldinelli 2010]
- benzoate (a decrease in protein fluorescence is observed at increasing concentrations, with a biphasic change); Homo sapiens [Murtas 2017]
- benzoate (competitive); Rhodotorula toruloides, Homo sapiens [Boselli 2002, Rachadech 2020]
- benzoate (competitive inhibitor); Homo sapiens [Sacchi 2012]
- benzoate (moderate inhibition (49.7% residual activity at 1 mM)); Xenopus laevis [Soma 2013]
- benzoate (potent competitive inhibitor); Gallus gallus, Rattus norvegicus [Tanaka 2007]
- benzoic acid; Achatina achatina [Parveen 2001]
- benzoic acid (D-phenylglycine oxidation); Rhodotorula toruloides [Pollegioni 1992]
- benzoic acid (about 80% inhibition at 0.2 mM); Sus scrofa [Jiang 2017]
- benzoic acid (competitive inhibitor); Trigonopsis variabilis [Pollegioni 1993b]
- benzoic acid (not); Trigonopsis variabilis [Kubicek-Pranz 1985]
- beta-naphthoflavone; Homo sapiens, Sus scrofa [Nguyen 2009]

References:
[Dixon 1965b] Dixon, M.; Kleppe, K. D-Amino acid oxidase II. specificity, competitive inhibition and reaction sequence (1965), Biochim. Biophys. Acta, 96, 368-382.
[Pollegioni 1992] Pollegioni, L.; Falbo, A.; Pilone, M.S. Specificity and kinetics of Rhodotorula gracilis D-amino acid oxidase (1992), Biochim. Biophys. Acta, 1120, 11-16.
[Yagi 1971] Yagi, K. D-Amino acid oxidase and its complexes (hog kidney) (1971), Methods Enzymol., 17B, 608-622.
[Hamilton 1982] Hamilton, G.A.; Buckthal, D.J. The inhibition of mammalian D-amino acid oxidase by metabolites and drugs. Inferences concerning physiological function (1982), Bioorg. Chem., 11, 350-370.
[Kubicek-Pranz 1985] Kubicek-Pranz, E.M.; Röhr, M. D-amino acid oxidase from the yeast Trigonopsis variabilis (1985), J. Appl. Biochem., 7, 104-113.
[Bergmeyer 1974] Bergmeyer, H.U. D-Aminosäure-Oxydase (1974), Methods Enzym. Anal. , 3rd Ed. (Bergmeyer, H. U. , ed. ), 1, 460-461.
[Yurimoto 2001] Yurimoto, H.; Hasegawa, T.; Sakai, Y.; Kato, N.; Biosci. Biotechnol. Biochem. 65, 627-633 (2001) Characterization and high-level production of D-amino acid oxidase in Candida boidinii
[Parveen 2001] Parveen, Z.; Large, A.; Grewal, N.; Lata, N.; Cancio, I.; Cajaraville, M.P.; Perry, C.J.; Connock, M.J. D-Aspartate oxidase and D-amino acid oxidase are localized in the peroxisomes of terrestrial gastropods (2001), Eur. J. Cell Biol., 80, 651-660.
[Pollegioni 1993b] Pollegioni, L.; Buto, S.; Tischer, W.; Ghisla, S.; Pilone, M.S. Characterization of D-amino acid oxidase from Trigonopsis variabilis (1993), Biochem. Mol. Biol. Int., 31, 709-717.
[Pollegioni 2004] Pollegioni, L.; Caldinelli, L.; Molla, G.; Sacchi, S.; Pilone, M.S. Catalytic properties of D-amino acid oxidase in cephalosporin C bioconversion: a comparison between proteins from different sources (2004), Biotechnol. Prog., 20, 467-473.
[Sarower 2005] Sarower, M.G.; Okada, S.; Abe, H. Catalytic and structural characteristics of carp hepatopancreas D-amino acid oxidase expressed in Escherichia coli (2005), Comp. Biochem. Physiol. B, 140, 417-425.
[Boselli 2002] Boselli, A.; Sacchi, S.; Job, V.; Pilone, M.S.; Pollegioni, L. Role of tyrosine 238 in the active site of Rhodotorula gracilis D-amino acid oxidase. A site-directed mutagenesis study (2002), Eur. J. Biochem., 269, 4762-4771.
[Sarower 2003b] Sarower, M.G.; Matsui, T.; Abe, H. Distribution and characteristics of D-amino acid and D-aspartate oxidases in fish tissues (2003), J. Exp. Zool. A, 295, 151-159.
[Dib 2007] Dib, I.; Stanzer, D.; Nidetzky, B. Trigonopsis variabilis D-amino aacid oxidase: control of protein quality and opportunities for biocatalysis through production in Escherichia coli (2007), Appl. Environ. Microbiol., 73, 331-333.
[Kawazoe 2006] Kawazoe, T.; Tsuge, H.; Pilone, M.S.; Fukui, K. Crystal structure of human D-amino acid oxidase: context-dependent variability of the backbone conformation of the VAAGL hydrophobic stretch located at the si-face of the flavin ring (2006), Protein Sci., 15, 2708-2717.
[Tanaka 2007] Tanaka, H.; Yamamoto, A.; Ishida, T.; Horiike, K. Simultaneous measurement of D-serine dehydratase and d-amino acid oxidase activities by the detection of 2-oxo-acid formation with reverse-phase high-performance liquid chromatography (2007), Anal. Biochem., 362, 83-88.
[Hashimoto 2007] Hashimoto, A.; Yoshikawa, M.; Andoh, H.; Yano, H.; Matsumoto, H.; Kawaguchi, M.; Oka, T.; Kobayashi, H. Effects of MK-801 on the expression of serine racemase and D-amino acid oxidase mRNAs and on the D-serine levels in rat brain (2007), Eur. J. Pharmacol., 555, 17-22.
[Sparey 2008] Sparey, T.; Abeywickrema, P.; Almond, S.; Brandon, N.; Byrne, N.; Campbell, A.; Hutson, P.H.; Jacobson, M.; Jones, B.; Munshi, S.; Pascarella, D.; Pike, A.; Prasad, G.S.; Sachs, N.; Sakatis, M.; Sardana, V.; Venkatraman, S.; Young, M.B. The discovery of fused pyrrole carboxylic acids as novel, potent D-amino acid oxidase (DAO) inhibitors (2008), Bioorg. Med. Chem. Lett., 18, 3386-3391.
[Pollegioni 2007b] Pollegioni, L.; Sacchi, S.; Caldinelli, L.; Boselli, A.; Pilone, M.S.; Piubelli, L.; Molla, G. Engineering the properties of D-amino acid oxidases by a rational and a directed evolution approach (2007), Curr. Protein Pept. Sci., 8, 600-618.
[Adage 2008] Adage, T.; Trillat, A.C.; Quattropani, A.; Perrin, D.; Cavarec, L.; Shaw, J.; Guerassimenko, O.; Giachetti, C.; Greco, B.; Chumakov, I.; Halazy, S.; Roach, A.; Zaratin, P. In vitro and in vivo pharmacological profile of AS057278, a selective D-amino acid oxidase inhibitor with potential anti-psychotic properties (2008), Eur. Neuropsychopharmacol., 18, 200-214.
[Sacchi 2008] Sacchi, S.; Bernasconi, M.; Martineau, M.; Mothet, J.P.; Ruzzene, M.; Pilone, M.S.; Pollegioni, L.; Molla, G. pLG72 modulates intracellular D-serine levels through its interaction with D-amino acid oxidase: Effect on schizophrenia susceptibility (2008), J. Biol. Chem., 283, 22244-22256.
[Ferraris 2008] Ferraris, D.; Duvall, B.; Ko, Y.S.; Thomas, A.G.; Rojas, C.; Majer, P.; Hashimoto, K.; Tsukamoto, T. Synthesis and biological evaluation of D-amino acid oxidase inhibitors (2008), J. Med. Chem., 51, 3357-3359.
[Williams 2009] Williams, M. Commentary: genome-based CNS drug discovery: D-amino acid oxidase (DAAO) as a novel target for antipsychotic medications: progress and challenges (2009), Biochem. Pharmacol., 78, 1360-1365.
[Hashimoto 2009] Hashimoto, K.; Fujita, Y.; Horio, M.; Kunitachi, S.; Iyo, M.; Ferraris, D.; Tsukamoto, T. Co-administration of a D-amino acid oxidase inhibitor potentiates the efficacy of D-serine in attenuating prepulse inhibition deficits after administration of dizocilpine (2009), Biol. Psychiatry, 65, 1103-1106.
[Nguyen 2009] Nguyen, L.P.; Hsu, E.L.; Chowdhury, G.; Dostalek, M.; Guengerich, F.P.; Bradfield, C.A. D-amino acid oxidase generates agonists of the aryl hydrocarbon receptor from D-tryptophan (2009), Chem. Res. Toxicol., 22, 1897-1904.
[Duplantier 2009] Duplantier, A.J.; Becker, S.L.; Bohanon, M.J.; Borzilleri, K.A.; Chrunyk, B.A.; Downs, J.T.; Hu, L.Y.; El-Kattan, A.; James, L.C.; Liu, S.; Lu, J.; Maklad, N.; Mansour, M.N.; Mente, S.; Piotrowski, M.A.; Sakya, S.M.; Sheehan, S.; Steyn, S.J.; Strick, C.A.; Williams, V.A.; Zhang, L. Discovery, SAR, and pharmacokinetics of a novel 3-hydroxyquinolin-2(1H)-one series of potent D-amino acid oxidase (DAAO) inhibitors (2009), J. Med. Chem., 52, 3576-3585.
[Smith 2009] Smith, S.M.; Uslaner, J.M.; Yao, L.; Mullins, C.M.; Surles, N.O.; Huszar, S.L.; McNaughton, C.H.; Pascarella, D.M.; Kandebo, M.; Hinchliffe, R.M.; Sparey, T.; Brandon, N.J.; Jones, B.; Venkatraman, S.; Young, M.B.; Sachs, N.; Jacobson, M.A.; Hutson, P.H. The behavioral and neurochemical effects of a novel D-amino acid oxidase inhibitor compound 8 [4H-thieno [3,2-b]pyrrole-5-carboxylic acid] and D-serine (2009), J. Pharmacol. Exp. Ther., 328, 921-930.
[Abou El-Magd 2009] Abou El-Magd, R.; Park, H.; Kawazoe, T.; Iwana, S.; Ono, K.; Chung, S.; Miyano, M.; Yorita, K.; Sakai, T.; Fukui, K.; J. Psychopharmacol. (Oxford) 2009, 1-13 (2009) The effect of risperidone on D-amino acid oxidase activity as a hypothesis for a novel mechanism of action in the treatment of schizophrenia
[Mueller 2010] Mueller, M.; Kratzer, R.; Schiller, M.; Slavica, A.; Rechberger, G.; Kollroser, M.; Nidetzky, B. The role of Cys108 in Trigonopsis variabilis D-amino acid oxidase examined through chemical oxidation studies and point mutations C108S and C108D (2010), Biochim. Biophys. Acta, 1804, 1483-1491.
[Katane 2010a] Katane, M.; Saitoh, Y.; Hanai, T.; Sekine, M.; Furuchi, T.; Koyama, N.; Nakagome, I.; Tomoda, H.; Hirono, S.; Homma, H. Thiolactomycin inhibits D-aspartate oxidase: a novel approach to probing the active site environment (2010), Biochimie, 92, 1371-1378.
[Caldinelli 2010] Caldinelli, L.; Molla, G.; Bracci, L.; Lelli, B.; Pileri, S.; Cappelletti, P.; Sacchi, S.; Pollegioni, L. Effect of ligand binding on human D-amino acid oxidase: implications for the development of new drugs for schizophrenia treatment (2010), Protein Sci., 19, 1500-1512.
[Tan 2011] Tan, Q.; Zhang, Y.; Wei, D. Characterization and stability of D-amino acid oxidase and catalase within the permeabilized recombinant Pichia pastoris cells (2011), Afr. J. Biotechnol., 10, 19153-19160.
[Sacchi 2012] Sacchi, S.; Caldinelli, L.; Cappelletti, P.; Pollegioni, L.; Molla, G. Structure-function relationships in human D-amino acid oxidase (2012), Amino Acids, 43, 1833-1850.
[Raje 2013] Raje, M.; Hin, N.; Duvall, B.; Ferraris, D.V.; Berry, J.F.; Thomas, A.G.; Alt, J.; Rojas, C.; Slusher, B.S.; Tsukamoto, T. Synthesis of kojic acid derivatives as secondary binding site probes of D-amino acid oxidase (2013), Bioorg. Med. Chem. Lett., 23, 3910-3913.
[Soma 2013] Soma, H.; Furuya, R.; Kaneko, R.; Tsukamoto, A.; Sirasu, K.; Tanigawa, M.; Nagata, Y. D-Amino acid oxidase and presence of D-proline in Xenopus laevis (2013), Comp. Biochem. Physiol. B, 166, 165-171.
[Frattini 2011] Frattini, L.F.; Piubelli, L.; Sacchi, S.; Molla, G.; Pollegioni, L. Is rat an appropriate animal model to study the involvement of D-serine catabolism in schizophrenia? Insights from characterization of D-amino acid oxidase (2011), FEBS J., 278, 4362-4373.
[Hondo 2013] Hondo, T.; Warizaya, M.; Niimi, T.; Namatame, I.; Yamaguchi, T.; Nakanishi, K.; Hamajima, T.; Harada, K.; Sakashita, H.; Matsumoto, Y.; Orita, M.; Takeuchi, M. 4-Hydroxypyridazin-3(2H)-one derivatives as novel D-amino acid oxidase inhibitors (2013), J. Med. Chem., 56, 3582-3592.
[Pollegioni 2011] Pollegioni, L.; Molla, G. New biotech applications from evolved D-amino acid oxidases (2011), Trends Biotechnol., 29, 276-283.
[Ou 2015] Ou, Q.; Liu, Y.; Deng, J.; Chen, G.; Yang, Y.; Shen, P.; Wu, B.; Jiang, C. A novel D-amino acid oxidase from a contaminated agricultural soil metagenome and its characterization (2015), Antonie van Leeuwenhoek, 107, 1615-1623 .
[Takahashi 2014] Takahashi, S.; Furukawara, M.; Omae, K.; Tadokoro, N.; Saito, Y.; Abe, K.; Kera, Y. A highly stable d-amino acid oxidase of the thermophilic bacterium Rubrobacter xylanophilus (2014), Appl. Environ. Microbiol., 80, 7219-7229 .
[Hin 2016] Hin, N.; Duvall, B.; Berry, J.F.; Ferraris, D.V.; Rais, R.; Alt, J.; Rojas, C.; Slusher, B.S.; Tsukamoto, T. D-Amino acid oxidase inhibitors based on the 5-hydroxy-1,2,4-triazin-6(1H)-one scaffold (2016), Bioorg. Med. Chem. Lett., 26, 2088-2091 .
[Xie 2016] Xie, D.; Lu, J.; Xie, J.; Cui, J.; Li, T.F.; Wang, Y.C.; Chen, Y.; Gong, N.; Li, X.Y.; Fu, L.; Wang, Y.X. Discovery and analgesic evaluation of 8-chloro-1,4-dihydropyrido[2,3-b]pyrazine-2,3-dione as a novel potent D-amino acid oxidase inhibitor (2016), Eur. J. Med. Chem., 117, 19-32 .
[Hopkins 2013] Hopkins, S.C.; Heffernan, M.L.; Saraswat, L.D.; Bowen, C.A.; Melnick, L.; Hardy, L.W.; Orsini, M.A.; Allen, M.S.; Koch, P.; Spear, K.L.; Foglesong, R.J.; Soukri, M.; Chytil, M.; Fang, Q.K.; Jones, S.W.; Varney, M.A.; Panatier, A.; Oliet, S.H.; Pollegioni, L.; Piubelli, L.; Molla, G.; Nardini, M.; Large, T.H. Structural, kinetic, and pharmacodynamic mechanisms of D-amino acid oxidase inhibition by small molecules (2013), J. Med. Chem., 56, 3710-3724 .
[Hin 2015] Hin, N.; Duvall, B.; Ferraris, D.; Alt, J.; Thomas, A.G.; Rais, R.; Rojas, C.; Wu, Y.; Wozniak, K.M.; Slusher, B.S.; Tsukamoto, T. 6-Hydroxy-1,2,4-triazine-3,5(2H,4H)-dione derivatives as novel D-amino acid oxidase inhibitors (2015), J. Med. Chem., 58, 7258-7272 .
[Notarangelo 2015] Notarangelo, F.M.; Wang, X.D.; Horning, K.J.; Schwarcz, R. Role of D-amino acid oxidase in the production of kynurenine pathway metabolites from D-tryptophan in mice (2015), J. Neurochem., 136, 804-814.
[Jiang 2017] Jiang, J.F.; Qiao, J.; Mu, X.Y.; Moon, M.H.; Qi, L. Fabrication of enzyme reactor utilizing magnetic porous polymer membrane for screening D-amino acid oxidase inhibitors (2017), Talanta, 165, 251-257 .
[Kato 2018] Kato, Y.; Hin, N.; Maita, N.; Thomas, A.G.; Kurosawa, S.; Rojas, C.; Yorita, K.; Slusher, B.S.; Fukui, K.; Tsukamoto, T. Structural basis for potent inhibition of D-amino acid oxidase by thiophene carboxylic acids (2018), Eur. J. Med. Chem., 159, 23-34 .
[Murtas 2017] Murtas, G.; Sacchi, S.; Valentino, M.; Pollegioni, L. Biochemical properties of human D-amino acid oxidase (2017), Front. Mol. Biosci., 4, 88 .
[Rachadech 2020] Rachadech, W.; Kato, Y.; Abou El-Magd, R.M.; Shishido, Y.; Kim, S.H.; Sogabe, H.; Maita, N.; Yorita, K.; Fukui, K. P219L substitution in human D-amino acid oxidase impacts the ligand binding and catalytic efficiency (2020), J. Biochem., 168, 557-567 .